Glycodeoxycholic Acid (part 10 of 10)
Homo sapiens, Comparative Toxicogenomics Database, MeSH D006002

- [Glycochenodeoxycholic Acid co-treated with Deoxycholic Acid co-treated with Chenodeoxycholic Acid co-treated with Glycodeoxycholic Acid co-treated with Glycocholic Acid co-treated with Acetaminophen] results in decreased expression of SULT2A1 mRNA (PMID 33819548)
- [Glycochenodeoxycholic Acid co-treated with Deoxycholic Acid co-treated with Chenodeoxycholic Acid co-treated with Glycodeoxycholic Acid co-treated with Glycocholic Acid co-treated with Tartrazine] results in decreased expression of SULT2A1 mRNA (PMID 33819548)
- [Glycochenodeoxycholic Acid co-treated with Deoxycholic Acid co-treated with Chenodeoxycholic Acid co-treated with Glycodeoxycholic Acid co-treated with Glycocholic Acid co-treated with Triclosan] results in decreased expression of SULT2A1 mRNA (PMID 33819548)
- [Glycochenodeoxycholic Acid co-treated with Deoxycholic Acid co-treated with Chenodeoxycholic Acid co-treated with Glycodeoxycholic Acid co-treated with Glycocholic Acid] results in decreased expression of SULT2A1 mRNA (PMID 33819548, 34589561)
- [nefazodone co-treated with Glycochenodeoxycholic Acid co-treated with Deoxycholic Acid co-treated with Chenodeoxycholic Acid co-treated with Glycodeoxycholic Acid co-treated with Glycocholic Acid] results in decreased expression of SULT2A1 mRNA (PMID 32152650)
- [Tartrazine co-treated with Glycochenodeoxycholic Acid co-treated with Deoxycholic Acid co-treated with Chenodeoxycholic Acid co-treated with Glycodeoxycholic Acid co-treated with Glycocholic Acid] results in decreased expression of SULT2A1 mRNA (PMID 34589561)
- [Triclosan co-treated with Glycochenodeoxycholic Acid co-treated with Deoxycholic Acid co-treated with Chenodeoxycholic Acid co-treated with Glycodeoxycholic Acid co-treated with Glycocholic Acid] results in decreased expression of SULT2A1 mRNA (PMID 34589561)
- [Acetaminophen co-treated with Glycochenodeoxycholic Acid co-treated with Deoxycholic Acid co-treated with Chenodeoxycholic Acid co-treated with Glycodeoxycholic Acid co-treated with Glycocholic Acid] results in increased expression of TAC1 mRNA (PMID 34589561)
- [Glycochenodeoxycholic Acid co-treated with Deoxycholic Acid co-treated with Chenodeoxycholic Acid co-treated with Glycodeoxycholic Acid co-treated with Glycocholic Acid] results in increased expression of TBX3 mRNA (PMID 34589561)
- [Glycochenodeoxycholic Acid co-treated with Deoxycholic Acid co-treated with Chenodeoxycholic Acid co-treated with Glycodeoxycholic Acid co-treated with Glycocholic Acid] results in increased expression of TCEA2 mRNA (PMID 34589561)
- [Glycochenodeoxycholic Acid co-treated with Deoxycholic Acid co-treated with Chenodeoxycholic Acid co-treated with Glycodeoxycholic Acid co-treated with Glycocholic Acid co-treated with 6-hydroxy-5-((p- sulfophenyl)azo)-2-naphthalenesulfonic acid disodium salt] results in increased expression of TFPI mRNA (PMID 33819548)
- [Glycochenodeoxycholic Acid co-treated with Deoxycholic Acid co-treated with Chenodeoxycholic Acid co-treated with Glycodeoxycholic Acid co-treated with Glycocholic Acid co-treated with Acetaminophen] results in decreased expression of TFPI mRNA (PMID 33819548)
- [Glycochenodeoxycholic Acid co-treated with Deoxycholic Acid co-treated with Chenodeoxycholic Acid co-treated with Glycodeoxycholic Acid co-treated with Glycocholic Acid co-treated with Atazanavir Sulfate] results in increased expression of TFPI mRNA (PMID 33819548)
- [Glycochenodeoxycholic Acid co-treated with Deoxycholic Acid co-treated with Chenodeoxycholic Acid co-treated with Glycodeoxycholic Acid co-treated with Glycocholic Acid co-treated with Cyclosporine] results in increased expression of TFPI mRNA (PMID 33819548)
- [Glycochenodeoxycholic Acid co-treated with Deoxycholic Acid co-treated with Chenodeoxycholic Acid co-treated with Glycodeoxycholic Acid co-treated with Glycocholic Acid co-treated with nefazodone] results in increased expression of TFPI mRNA (PMID 33819548)
- [Tartrazine co-treated with Glycochenodeoxycholic Acid co-treated with Deoxycholic Acid co-treated with Chenodeoxycholic Acid co-treated with Glycodeoxycholic Acid co-treated with Glycocholic Acid] results in increased expression of TFPI2 mRNA (PMID 34589561)
- [Glycochenodeoxycholic Acid co-treated with Deoxycholic Acid co-treated with Chenodeoxycholic Acid co-treated with Glycodeoxycholic Acid co-treated with Glycocholic Acid co-treated with 6-hydroxy-5-((p- sulfophenyl)azo)-2-naphthalenesulfonic acid disodium salt] results in decreased expression of TJP2 mRNA (PMID 33819548)
- [Glycochenodeoxycholic Acid co-treated with Deoxycholic Acid co-treated with Chenodeoxycholic Acid co-treated with Glycodeoxycholic Acid co-treated with Glycocholic Acid co-treated with Acetaminophen] results in decreased expression of TJP2 mRNA (PMID 33819548)
- [Glycochenodeoxycholic Acid co-treated with Deoxycholic Acid co-treated with Chenodeoxycholic Acid co-treated with Glycodeoxycholic Acid co-treated with Glycocholic Acid co-treated with Cyclosporine] results in decreased expression of TJP2 mRNA (PMID 33819548)
- [Glycochenodeoxycholic Acid co-treated with Deoxycholic Acid co-treated with Chenodeoxycholic Acid co-treated with Glycodeoxycholic Acid co-treated with Glycocholic Acid co-treated with nefazodone] results in decreased expression of TJP2 mRNA (PMID 33819548)
- [Glycochenodeoxycholic Acid co-treated with Deoxycholic Acid co-treated with Chenodeoxycholic Acid co-treated with Glycodeoxycholic Acid co-treated with Glycocholic Acid co-treated with 6-hydroxy-5-((p- sulfophenyl)azo)-2-naphthalenesulfonic acid disodium salt] results in increased expression of TLR3 mRNA (PMID 33819548)
- [Glycochenodeoxycholic Acid co-treated with Deoxycholic Acid co-treated with Chenodeoxycholic Acid co-treated with Glycodeoxycholic Acid co-treated with Glycocholic Acid co-treated with Acetaminophen] results in increased expression of TLR3 mRNA (PMID 33819548)
- [Glycochenodeoxycholic Acid co-treated with Deoxycholic Acid co-treated with Chenodeoxycholic Acid co-treated with Glycodeoxycholic Acid co-treated with Glycocholic Acid co-treated with Tartrazine] results in increased expression of TLR3 mRNA (PMID 33819548)
- [Glycochenodeoxycholic Acid co-treated with Deoxycholic Acid co-treated with Chenodeoxycholic Acid co-treated with Glycodeoxycholic Acid co-treated with Glycocholic Acid co-treated with Triclosan] results in increased expression of TLR3 mRNA (PMID 33819548)
- [Glycochenodeoxycholic Acid co-treated with Deoxycholic Acid co-treated with Chenodeoxycholic Acid co-treated with Glycodeoxycholic Acid co-treated with Glycocholic Acid co-treated with Acetaminophen] results in decreased expression of TLR4 mRNA (PMID 33819548)
- [Glycochenodeoxycholic Acid co-treated with Deoxycholic Acid co-treated with Chenodeoxycholic Acid co-treated with Glycodeoxycholic Acid co-treated with Glycocholic Acid co-treated with Atazanavir Sulfate] results in increased expression of TLR4 mRNA (PMID 33819548)
- [Glycochenodeoxycholic Acid co-treated with Deoxycholic Acid co-treated with Chenodeoxycholic Acid co-treated with Glycodeoxycholic Acid co-treated with Glycocholic Acid co-treated with Cyclosporine] results in increased expression of TLR4 mRNA (PMID 33819548)
- [Glycochenodeoxycholic Acid co-treated with Deoxycholic Acid co-treated with Chenodeoxycholic Acid co-treated with Glycodeoxycholic Acid co-treated with Glycocholic Acid co-treated with nefazodone] results in increased expression of TLR4 mRNA (PMID 33819548)
- [Glycochenodeoxycholic Acid co-treated with Deoxycholic Acid co-treated with Chenodeoxycholic Acid co-treated with Glycodeoxycholic Acid co-treated with Glycocholic Acid co-treated with Tartrazine] results in increased expression of TLR4 mRNA (PMID 33819548)
- [Acetaminophen co-treated with Glycochenodeoxycholic Acid co-treated with Deoxycholic Acid co-treated with Chenodeoxycholic Acid co-treated with Glycodeoxycholic Acid co-treated with Glycocholic Acid] results in decreased expression of TM4SF4 mRNA (PMID 34589561)
- [Tartrazine co-treated with Glycochenodeoxycholic Acid co-treated with Deoxycholic Acid co-treated with Chenodeoxycholic Acid co-treated with Glycodeoxycholic Acid co-treated with Glycocholic Acid] results in increased expression of TMEM171 mRNA (PMID 34589561)
- [Tartrazine co-treated with Glycochenodeoxycholic Acid co-treated with Deoxycholic Acid co-treated with Chenodeoxycholic Acid co-treated with Glycodeoxycholic Acid co-treated with Glycocholic Acid] results in increased expression of TNC mRNA (PMID 34589561)
- [Tartrazine co-treated with Glycochenodeoxycholic Acid co-treated with Deoxycholic Acid co-treated with Chenodeoxycholic Acid co-treated with Glycodeoxycholic Acid co-treated with Glycocholic Acid] results in increased expression of TNFAIP6 mRNA (PMID 34589561)
- [Glycochenodeoxycholic Acid co-treated with Deoxycholic Acid co-treated with Chenodeoxycholic Acid co-treated with Glycodeoxycholic Acid co-treated with Glycocholic Acid co-treated with Atazanavir Sulfate] results in increased expression of TNFRSF10A mRNA (PMID 33819548)
- [Glycochenodeoxycholic Acid co-treated with Deoxycholic Acid co-treated with Chenodeoxycholic Acid co-treated with Glycodeoxycholic Acid co-treated with Glycocholic Acid co-treated with Cyclosporine] results in increased expression of TNFRSF10A mRNA (PMID 33819548)
- [Glycochenodeoxycholic Acid co-treated with Deoxycholic Acid co-treated with Chenodeoxycholic Acid co-treated with Glycodeoxycholic Acid co-treated with Glycocholic Acid co-treated with nefazodone] results in increased expression of TNFRSF10A mRNA (PMID 33819548)
- [Glycochenodeoxycholic Acid co-treated with Deoxycholic Acid co-treated with Chenodeoxycholic Acid co-treated with Glycodeoxycholic Acid co-treated with Glycocholic Acid co-treated with 6-hydroxy-5-((p- sulfophenyl)azo)-2-naphthalenesulfonic acid disodium salt] results in increased expression of TNFRSF9 mRNA (PMID 33819548)
- [Glycochenodeoxycholic Acid co-treated with Deoxycholic Acid co-treated with Chenodeoxycholic Acid co-treated with Glycodeoxycholic Acid co-treated with Glycocholic Acid co-treated with Acetaminophen] results in increased expression of TNFRSF9 mRNA (PMID 33819548)
- [Glycochenodeoxycholic Acid co-treated with Deoxycholic Acid co-treated with Chenodeoxycholic Acid co-treated with Glycodeoxycholic Acid co-treated with Glycocholic Acid co-treated with Tartrazine] results in increased expression of TNFRSF9 mRNA (PMID 33819548)
- [Glycochenodeoxycholic Acid co-treated with Deoxycholic Acid co-treated with Chenodeoxycholic Acid co-treated with Glycodeoxycholic Acid co-treated with Glycocholic Acid co-treated with Triclosan] results in increased expression of TNFRSF9 mRNA (PMID 33819548)
- [Glycochenodeoxycholic Acid co-treated with Deoxycholic Acid co-treated with Chenodeoxycholic Acid co-treated with Glycodeoxycholic Acid co-treated with Glycocholic Acid co-treated with 6-hydroxy-5-((p- sulfophenyl)azo)-2-naphthalenesulfonic acid disodium salt] results in decreased expression of TNFSF10 mRNA (PMID 33819548)
- [Glycochenodeoxycholic Acid co-treated with Deoxycholic Acid co-treated with Chenodeoxycholic Acid co-treated with Glycodeoxycholic Acid co-treated with Glycocholic Acid co-treated with Acetaminophen] results in decreased expression of TNFSF10 mRNA (PMID 33819548)
- [Glycochenodeoxycholic Acid co-treated with Deoxycholic Acid co-treated with Chenodeoxycholic Acid co-treated with Glycodeoxycholic Acid co-treated with Glycocholic Acid co-treated with Atazanavir Sulfate] results in decreased expression of TNFSF10 mRNA (PMID 33819548)
- [Glycochenodeoxycholic Acid co-treated with Deoxycholic Acid co-treated with Chenodeoxycholic Acid co-treated with Glycodeoxycholic Acid co-treated with Glycocholic Acid co-treated with Cyclosporine] results in decreased expression of TNFSF10 mRNA (PMID 33819548)
- [Glycochenodeoxycholic Acid co-treated with Deoxycholic Acid co-treated with Chenodeoxycholic Acid co-treated with Glycodeoxycholic Acid co-treated with Glycocholic Acid co-treated with nefazodone] results in decreased expression of TNFSF10 mRNA (PMID 33819548)
- [Glycochenodeoxycholic Acid co-treated with Deoxycholic Acid co-treated with Chenodeoxycholic Acid co-treated with Glycodeoxycholic Acid co-treated with Glycocholic Acid co-treated with Tartrazine] results in decreased expression of TNFSF10 mRNA (PMID 33819548)
- [6-hydroxy-5-((p- sulfophenyl)azo)-2-naphthalenesulfonic acid disodium salt co-treated with Glycochenodeoxycholic Acid co-treated with Deoxycholic Acid co-treated with Chenodeoxycholic Acid co-treated with Glycodeoxycholic Acid co-treated with Glycocholic Acid] results in increased expression of TNFSF11 mRNA (PMID 34589561)
- [Glycochenodeoxycholic Acid co-treated with Deoxycholic Acid co-treated with Chenodeoxycholic Acid co-treated with Glycodeoxycholic Acid co-treated with Glycocholic Acid co-treated with 6-hydroxy-5-((p- sulfophenyl)azo)-2-naphthalenesulfonic acid disodium salt] results in increased expression of TNFSF11 mRNA (PMID 33819548)
- [Glycochenodeoxycholic Acid co-treated with Deoxycholic Acid co-treated with Chenodeoxycholic Acid co-treated with Glycodeoxycholic Acid co-treated with Glycocholic Acid co-treated with Acetaminophen] results in decreased expression of TNFSF11 mRNA (PMID 33819548)
- [Glycochenodeoxycholic Acid co-treated with Deoxycholic Acid co-treated with Chenodeoxycholic Acid co-treated with Glycodeoxycholic Acid co-treated with Glycocholic Acid co-treated with Atazanavir Sulfate] results in increased expression of TNFSF11 mRNA (PMID 33819548)
- [Glycochenodeoxycholic Acid co-treated with Deoxycholic Acid co-treated with Chenodeoxycholic Acid co-treated with Glycodeoxycholic Acid co-treated with Glycocholic Acid co-treated with nefazodone] results in increased expression of TNFSF11 mRNA (PMID 33819548)
- [Glycochenodeoxycholic Acid co-treated with Deoxycholic Acid co-treated with Chenodeoxycholic Acid co-treated with Glycodeoxycholic Acid co-treated with Glycocholic Acid co-treated with Tartrazine] results in increased expression of TNFSF11 mRNA (PMID 33819548)
- [Glycochenodeoxycholic Acid co-treated with Deoxycholic Acid co-treated with Chenodeoxycholic Acid co-treated with Glycodeoxycholic Acid co-treated with Glycocholic Acid] results in increased expression of TPM1 mRNA (PMID 34589561)
- [6-hydroxy-5-((p- sulfophenyl)azo)-2-naphthalenesulfonic acid disodium salt co-treated with Glycochenodeoxycholic Acid co-treated with Deoxycholic Acid co-treated with Chenodeoxycholic Acid co-treated with Glycodeoxycholic Acid co-treated with Glycocholic Acid] results in increased expression of TSGA10 mRNA (PMID 34589561)
- [Acetaminophen co-treated with Glycochenodeoxycholic Acid co-treated with Deoxycholic Acid co-treated with Chenodeoxycholic Acid co-treated with Glycodeoxycholic Acid co-treated with Glycocholic Acid] results in increased expression of TSLP mRNA (PMID 34589561)
- [6-hydroxy-5-((p- sulfophenyl)azo)-2-naphthalenesulfonic acid disodium salt co-treated with Glycochenodeoxycholic Acid co-treated with Deoxycholic Acid co-treated with Chenodeoxycholic Acid co-treated with Glycodeoxycholic Acid co-treated with Glycocholic Acid] results in increased expression of TUBA1A mRNA (PMID 34589561)
- [Glycochenodeoxycholic Acid co-treated with Deoxycholic Acid co-treated with Chenodeoxycholic Acid co-treated with Glycodeoxycholic Acid co-treated with Glycocholic Acid co-treated with Cyclosporine] results in increased expression of UBA5 mRNA (PMID 33819548)
- [Glycochenodeoxycholic Acid co-treated with Deoxycholic Acid co-treated with Chenodeoxycholic Acid co-treated with Glycodeoxycholic Acid co-treated with Glycocholic Acid co-treated with nefazodone] results in increased expression of UBA5 mRNA (PMID 33819548)
- [Glycochenodeoxycholic Acid co-treated with Deoxycholic Acid co-treated with Chenodeoxycholic Acid co-treated with Glycodeoxycholic Acid co-treated with Glycocholic Acid] results in increased expression of UBA5 mRNA (PMID 33819548)
- [Cyclosporine co-treated with Glycochenodeoxycholic Acid co-treated with Deoxycholic Acid co-treated with Chenodeoxycholic Acid co-treated with Glycodeoxycholic Acid co-treated with Glycocholic Acid] results in increased expression of UBE2K mRNA (PMID 32152650)
- [Glycochenodeoxycholic Acid co-treated with Deoxycholic Acid co-treated with Chenodeoxycholic Acid co-treated with Glycodeoxycholic Acid co-treated with Glycocholic Acid co-treated with Acetaminophen] results in decreased expression of UGP2 mRNA (PMID 33819548)
- [Glycochenodeoxycholic Acid co-treated with Deoxycholic Acid co-treated with Chenodeoxycholic Acid co-treated with Glycodeoxycholic Acid co-treated with Glycocholic Acid co-treated with Cyclosporine] results in decreased expression of UGP2 mRNA (PMID 33819548)
- [Glycochenodeoxycholic Acid co-treated with Deoxycholic Acid co-treated with Chenodeoxycholic Acid co-treated with Glycodeoxycholic Acid co-treated with Glycocholic Acid] results in decreased expression of UGT1A1 mRNA (PMID 33819548)
- [Acetaminophen co-treated with Glycochenodeoxycholic Acid co-treated with Deoxycholic Acid co-treated with Chenodeoxycholic Acid co-treated with Glycodeoxycholic Acid co-treated with Glycocholic Acid] results in decreased expression of UGT2A3 mRNA (PMID 34589561)
- [Acetaminophen co-treated with Glycochenodeoxycholic Acid co-treated with Deoxycholic Acid co-treated with Chenodeoxycholic Acid co-treated with Glycodeoxycholic Acid co-treated with Glycocholic Acid] results in decreased expression of UGT2B15 mRNA (PMID 34589561)
- [Glycochenodeoxycholic Acid co-treated with Deoxycholic Acid co-treated with Chenodeoxycholic Acid co-treated with Glycodeoxycholic Acid co-treated with Glycocholic Acid co-treated with Acetaminophen] results in decreased expression of UGT2B15 mRNA (PMID 33819548)
- [Glycochenodeoxycholic Acid co-treated with Deoxycholic Acid co-treated with Chenodeoxycholic Acid co-treated with Glycodeoxycholic Acid co-treated with Glycocholic Acid co-treated with Atazanavir Sulfate] results in decreased expression of UGT2B15 mRNA (PMID 33819548)
- [Glycochenodeoxycholic Acid co-treated with Deoxycholic Acid co-treated with Chenodeoxycholic Acid co-treated with Glycodeoxycholic Acid co-treated with Glycocholic Acid co-treated with Cyclosporine] results in decreased expression of UGT2B15 mRNA (PMID 33819548)
- [Glycochenodeoxycholic Acid co-treated with Deoxycholic Acid co-treated with Chenodeoxycholic Acid co-treated with Glycodeoxycholic Acid co-treated with Glycocholic Acid co-treated with nefazodone] results in decreased expression of UGT2B15 mRNA (PMID 33819548)
- [Acetaminophen co-treated with Glycochenodeoxycholic Acid co-treated with Deoxycholic Acid co-treated with Chenodeoxycholic Acid co-treated with Glycodeoxycholic Acid co-treated with Glycocholic Acid] results in decreased expression of UGT2B4 mRNA (PMID 34589561)
- [Atazanavir Sulfate co-treated with Glycochenodeoxycholic Acid co-treated with Deoxycholic Acid co-treated with Chenodeoxycholic Acid co-treated with Glycodeoxycholic Acid co-treated with Glycocholic Acid] results in decreased expression of UGT2B4 mRNA (PMID 32152650)
- [Cyclosporine co-treated with Glycochenodeoxycholic Acid co-treated with Deoxycholic Acid co-treated with Chenodeoxycholic Acid co-treated with Glycodeoxycholic Acid co-treated with Glycocholic Acid] results in decreased expression of UGT2B4 mRNA (PMID 32152650)
- [Glycochenodeoxycholic Acid co-treated with Deoxycholic Acid co-treated with Chenodeoxycholic Acid co-treated with Glycodeoxycholic Acid co-treated with Glycocholic Acid co-treated with Acetaminophen] results in decreased expression of UGT2B4 mRNA (PMID 33819548)
- [Glycochenodeoxycholic Acid co-treated with Deoxycholic Acid co-treated with Chenodeoxycholic Acid co-treated with Glycodeoxycholic Acid co-treated with Glycocholic Acid co-treated with Tartrazine] results in decreased expression of UGT2B4 mRNA (PMID 33819548)
- [nefazodone co-treated with Glycochenodeoxycholic Acid co-treated with Deoxycholic Acid co-treated with Chenodeoxycholic Acid co-treated with Glycodeoxycholic Acid co-treated with Glycocholic Acid] results in decreased expression of UGT2B4 mRNA (PMID 32152650)
- [Acetaminophen co-treated with Glycochenodeoxycholic Acid co-treated with Deoxycholic Acid co-treated with Chenodeoxycholic Acid co-treated with Glycodeoxycholic Acid co-treated with Glycocholic Acid] results in increased expression of UNC5B mRNA (PMID 34589561)
- [Acetaminophen co-treated with Glycochenodeoxycholic Acid co-treated with Deoxycholic Acid co-treated with Chenodeoxycholic Acid co-treated with Glycodeoxycholic Acid co-treated with Glycocholic Acid] results in increased expression of UPP1 mRNA (PMID 34589561)
- [Cyclosporine co-treated with Glycochenodeoxycholic Acid co-treated with Deoxycholic Acid co-treated with Chenodeoxycholic Acid co-treated with Glycodeoxycholic Acid co-treated with Glycocholic Acid] results in increased expression of USP14 mRNA (PMID 32152650)
- [Cyclosporine co-treated with Glycochenodeoxycholic Acid co-treated with Deoxycholic Acid co-treated with Chenodeoxycholic Acid co-treated with Glycodeoxycholic Acid co-treated with Glycocholic Acid] results in increased expression of VCP mRNA (PMID 32152650)
- [Acetaminophen co-treated with Glycochenodeoxycholic Acid co-treated with Deoxycholic Acid co-treated with Chenodeoxycholic Acid co-treated with Glycodeoxycholic Acid co-treated with Glycocholic Acid] results in decreased expression of VNN1 mRNA (PMID 34589561)
- [Glycochenodeoxycholic Acid co-treated with Deoxycholic Acid co-treated with Chenodeoxycholic Acid co-treated with Glycodeoxycholic Acid co-treated with Glycocholic Acid] results in decreased expression of VNN1 mRNA (PMID 34589561)
- [6-hydroxy-5-((p- sulfophenyl)azo)-2-naphthalenesulfonic acid disodium salt co-treated with Glycochenodeoxycholic Acid co-treated with Deoxycholic Acid co-treated with Chenodeoxycholic Acid co-treated with Glycodeoxycholic Acid co-treated with Glycocholic Acid] results in increased expression of WDR78 mRNA (PMID 34589561)
- [Tartrazine co-treated with Glycochenodeoxycholic Acid co-treated with Deoxycholic Acid co-treated with Chenodeoxycholic Acid co-treated with Glycodeoxycholic Acid co-treated with Glycocholic Acid] results in increased expression of WFDC21P mRNA (PMID 34589561)
- [Triclosan co-treated with Glycochenodeoxycholic Acid co-treated with Deoxycholic Acid co-treated with Chenodeoxycholic Acid co-treated with Glycodeoxycholic Acid co-treated with Glycocholic Acid] results in increased expression of XAF1 mRNA (PMID 34589561)
- [Tartrazine co-treated with Glycochenodeoxycholic Acid co-treated with Deoxycholic Acid co-treated with Chenodeoxycholic Acid co-treated with Glycodeoxycholic Acid co-treated with Glycocholic Acid] results in increased expression of ZC3H12A mRNA (PMID 34589561)

Effects on cell and tissue processes:
- [deoxynivalenol affects bile acid and bile salt transport] which results in decreased transport of Glycodeoxycholic Acid, in Caco-2 Cells (PMID 35224661)
- Atazanavir Sulfate affects the reaction [[[Glycochenodeoxycholic Acid co-treated with Deoxycholic Acid co-treated with Chenodeoxycholic Acid co-treated with Glycodeoxycholic Acid co-treated with Glycocholic Acid] affects bile acid metabolic process] which affects the abundance of Chenodeoxycholic Acid], in Hepatocytes, Cell Line (PMID 32152650)
- Atazanavir Sulfate affects the reaction [[[Glycochenodeoxycholic Acid co-treated with Deoxycholic Acid co-treated with Chenodeoxycholic Acid co-treated with Glycodeoxycholic Acid co-treated with Glycocholic Acid] affects bile acid metabolic process] which affects the abundance of Glycochenodeoxycholic Acid], in Hepatocytes, Cell Line (PMID 32152650)
- Atazanavir Sulfate affects the reaction [[[Glycochenodeoxycholic Acid co-treated with Deoxycholic Acid co-treated with Chenodeoxycholic Acid co-treated with Glycodeoxycholic Acid co-treated with Glycocholic Acid] affects bile acid metabolic process] which affects the abundance of Glycodeoxycholic Acid], in Hepatocytes, Cell Line (PMID 32152650)
- Cyclosporine affects the reaction [[[Glycochenodeoxycholic Acid co-treated with Deoxycholic Acid co-treated with Chenodeoxycholic Acid co-treated with Glycodeoxycholic Acid co-treated with Glycocholic Acid] affects bile acid metabolic process] which affects the abundance of Chenodeoxycholic Acid], in Hepatocytes, Cell Line (PMID 32152650)
- Cyclosporine affects the reaction [[[Glycochenodeoxycholic Acid co-treated with Deoxycholic Acid co-treated with Chenodeoxycholic Acid co-treated with Glycodeoxycholic Acid co-treated with Glycocholic Acid] affects bile acid metabolic process] which affects the abundance of Deoxycholic Acid], in Hepatocytes, Cell Line (PMID 32152650)
- Cyclosporine affects the reaction [[[Glycochenodeoxycholic Acid co-treated with Deoxycholic Acid co-treated with Chenodeoxycholic Acid co-treated with Glycodeoxycholic Acid co-treated with Glycocholic Acid] affects bile acid metabolic process] which affects the abundance of Glycochenodeoxycholic Acid], in Hepatocytes, Cell Line (PMID 32152650)
- Cyclosporine affects the reaction [[[Glycochenodeoxycholic Acid co-treated with Deoxycholic Acid co-treated with Chenodeoxycholic Acid co-treated with Glycodeoxycholic Acid co-treated with Glycocholic Acid] affects bile acid metabolic process] which affects the abundance of Glycodeoxycholic Acid], in Hepatocytes, Cell Line (PMID 32152650)
- [Ethanol affects bile acid metabolic process] which results in increased abundance of Glycodeoxycholic Acid, in Hepatocytes, Cell Line, Tumor (PMID 35149083)
- [Glycochenodeoxycholic Acid co-treated with Deoxycholic Acid co-treated with Chenodeoxycholic Acid co-treated with Glycodeoxycholic Acid co-treated with Glycocholic Acid] affects bile acid metabolic process, in Hepatocytes, Cell Line (PMID 32152650)
- [[Glycochenodeoxycholic Acid co-treated with Deoxycholic Acid co-treated with Chenodeoxycholic Acid co-treated with Glycodeoxycholic Acid co-treated with Glycocholic Acid] affects bile acid metabolic process] which affects the abundance of Chenodeoxycholic Acid, in Hepatocytes, Cell Line (PMID 32152650)
- [[Glycochenodeoxycholic Acid co-treated with Deoxycholic Acid co-treated with Chenodeoxycholic Acid co-treated with Glycodeoxycholic Acid co-treated with Glycocholic Acid] affects bile acid metabolic process] which affects the abundance of Deoxycholic Acid, in Hepatocytes, Cell Line (PMID 32152650)
- [[Glycochenodeoxycholic Acid co-treated with Deoxycholic Acid co-treated with Chenodeoxycholic Acid co-treated with Glycodeoxycholic Acid co-treated with Glycocholic Acid] affects bile acid metabolic process] which affects the abundance of Glycochenodeoxycholic Acid, in Hepatocytes, Cell Line (PMID 32152650)
- [[Glycochenodeoxycholic Acid co-treated with Deoxycholic Acid co-treated with Chenodeoxycholic Acid co-treated with Glycodeoxycholic Acid co-treated with Glycocholic Acid] affects bile acid metabolic process] which affects the abundance of Glycodeoxycholic Acid, in Hepatocytes, Cell Line (PMID 32152650)
- nefazodone affects the reaction [[[Glycochenodeoxycholic Acid co-treated with Deoxycholic Acid co-treated with Chenodeoxycholic Acid co-treated with Glycodeoxycholic Acid co-treated with Glycocholic Acid] affects bile acid metabolic process] which affects the abundance of Chenodeoxycholic Acid], in Hepatocytes, Cell Line (PMID 32152650)
- nefazodone affects the reaction [[[Glycochenodeoxycholic Acid co-treated with Deoxycholic Acid co-treated with Chenodeoxycholic Acid co-treated with Glycodeoxycholic Acid co-treated with Glycocholic Acid] affects bile acid metabolic process] which affects the abundance of Deoxycholic Acid], in Hepatocytes, Cell Line (PMID 32152650)
- nefazodone affects the reaction [[[Glycochenodeoxycholic Acid co-treated with Deoxycholic Acid co-treated with Chenodeoxycholic Acid co-treated with Glycodeoxycholic Acid co-treated with Glycocholic Acid] affects bile acid metabolic process] which affects the abundance of Glycochenodeoxycholic Acid], in Hepatocytes, Cell Line (PMID 32152650)
- nefazodone affects the reaction [[[Glycochenodeoxycholic Acid co-treated with Deoxycholic Acid co-treated with Chenodeoxycholic Acid co-treated with Glycodeoxycholic Acid co-treated with Glycocholic Acid] affects bile acid metabolic process] which affects the abundance of Glycodeoxycholic Acid], in Hepatocytes, Cell Line (PMID 32152650)
